A KEGG ortholog group

[Pathways]
  ABC transporters (map02010)

[Functional classification]
  KEGG Orthology (KO) > Brite Hierarchies > Protein families: signaling and cellular processes > Transporters
  Transporters > ABC transporters, prokaryotic type > Saccharide, polyol, and lipid transporters > Erythritol transporter

The ortholog described above: erythritol transport system permease protein
KEGG ortholog K17203
Symbol: eryF

[Cross-references]
  COG: COG1172
  TC: 3.A.1.2.11 3.A.1.2.16

[References]
  Yost CK et al. Characterization of genes involved in erythritol catabolism in Rhizobium leguminosarum bv. viciae. Microbiology 152:2061-74 (2006) doi:10.1099/mic.0.28938-0
  Geddes BA et al. A locus necessary for the transport and catabolism of erythritol in Sinorhizobium meliloti. Microbiology 156:2970-81 (2010) doi:10.1099/mic.0.041905-0
